Receptor: flrt3
Organism: Xenopus tropicalis
Protein name: Leucine-rich repeat transmembrane protein FLRT3

Ligands in cell-cell communication lists:
flrt3 (Leucine-rich repeat transmembrane protein FLRT3): listed by ConnectomeDB2025; PMID 16440004, 25374360
unc5a: listed by ConnectomeDB2025; inferred from the human pair; PMID 26633812
unc5b: listed by ConnectomeDB2025; inferred from the human pair; PMID 26633812
unc5c: listed by ConnectomeDB2025; inferred from the human pair; PMID 26633812
unc5d: listed by ConnectomeDB2025; inferred from the human pair; PMID 26633812